amino-acid racemase
KEGG ortholog K25316
Symbol: racX, ygeA
EC: 5.1.1.10

Reactions catalysed:
  L-Lysine <=> D-Lysine (R00460)
  L-Arginine <=> D-Arginine (R00567)
  L-Glutamine <=> D-Glutamine (R00579)
  L-Serine <=> D-Serine (R00589)
  L-Ornithine <=> D-Ornithine (R00672)
  L-Cysteine <=> D-Cysteine (R00903)

Pathways:
  Glycine, serine and threonine metabolism (map00260)
  Cysteine and methionine metabolism (map00270)
  Lysine degradation (map00310)
  D-Amino acid metabolism (map00470)
  Metabolic pathways (map01100)
  Microbial metabolism in diverse environments (map01120)

Modules:
  Lysine degradation, bacteria, L-lysine => D-lysine => succinate (M00960)

Functional classification:
  Enzymes > 5. Isomerases > 5.1  Racemases and epimerases > 5.1.1  Acting on amino acids and derivatives > 5.1.1.10  amino-acid racemase

Genes in model organisms:
  Escherichia coli K-12 MG1655: ygeA
  Bacillus subtilis subsp. subtilis 168: racX

Cross-references:
  COG: COG1794
  GO: 0047661

References:
  Miyamoto T et al. Identification and characterization of novel broad-spectrum amino acid racemases from Escherichia coli and Bacillus subtilis. Amino Acids 49:1885-1894 (2017) doi:10.1007/s00726-017-2486-2
  Liu X et al. Crystal structure and molecular mechanism of an aspartate/glutamate racemase from Escherichia coli O157. FEBS Lett 590:1262-9 (2016) doi:10.1002/1873-3468.12148
